PathWhiz transport with no transporter recorded (Rattus norvegicus)

PE(18:0/18:3(9Z,12Z,15Z)): Endoplasmic Reticulum Membrane => Mitochondrial membrane
PC(18:0/18:3(9Z,12Z,15Z)): Endoplasmic Reticulum Membrane <=> Mitochondrial membrane
PE(18:0/18:4(6Z,9Z,12Z,15Z)): Mitochondrial Inner Membrane => Mitochondrial membrane
PE(18:0/18:4(6Z,9Z,12Z,15Z)): Endoplasmic Reticulum Membrane => Mitochondrial membrane
PC(18:0/18:4(6Z,9Z,12Z,15Z)): Endoplasmic Reticulum Membrane <=> Mitochondrial membrane
PE(18:0/20:0): Mitochondrial Inner Membrane => Mitochondrial membrane
PE(18:0/20:0): Endoplasmic Reticulum Membrane => Mitochondrial membrane
PC(18:0/20:0): Endoplasmic Reticulum Membrane <=> Mitochondrial membrane
PE(18:0/20:1(11Z)): Mitochondrial Inner Membrane => Mitochondrial membrane
PE(18:0/20:1(11Z)): Endoplasmic Reticulum Membrane => Mitochondrial membrane
PC(18:0/20:1(11Z)): Endoplasmic Reticulum Membrane <=> Mitochondrial membrane
PE(18:0/20:2(11Z,14Z)): Mitochondrial Inner Membrane => Mitochondrial membrane
PE(18:0/20:2(11Z,14Z)): Endoplasmic Reticulum Membrane => Mitochondrial membrane
PC(18:0/20:2(11Z,14Z)): Endoplasmic Reticulum Membrane <=> Mitochondrial membrane
PE(18:0/20:3(5Z,8Z,11Z)): Mitochondrial Inner Membrane => Mitochondrial membrane
PE(18:0/20:3(5Z,8Z,11Z)): Endoplasmic Reticulum Membrane => Mitochondrial membrane
PC(18:0/20:3(5Z,8Z,11Z)): Endoplasmic Reticulum Membrane <=> Mitochondrial membrane
PE(18:0/20:3(8Z,11Z,14Z)): Mitochondrial Inner Membrane => Mitochondrial membrane
PE(18:0/20:3(8Z,11Z,14Z)): Endoplasmic Reticulum Membrane => Mitochondrial membrane
PC(18:0/20:3(8Z,11Z,14Z)): Endoplasmic Reticulum Membrane <=> Mitochondrial membrane
PE(18:0/20:4(5Z,8Z,11Z,14Z)): Mitochondrial Inner Membrane => Mitochondrial membrane
PE(18:0/20:4(5Z,8Z,11Z,14Z)): Endoplasmic Reticulum Membrane => Mitochondrial membrane
PC(18:0/20:4(5Z,8Z,11Z,14Z)): Endoplasmic Reticulum Membrane <=> Mitochondrial membrane
PE(18:0/20:4(8Z,11Z,14Z,17Z)): Mitochondrial Inner Membrane => Mitochondrial membrane
PE(18:0/20:4(8Z,11Z,14Z,17Z)): Endoplasmic Reticulum Membrane => Mitochondrial membrane
PC(18:0/20:4(8Z,11Z,14Z,17Z)): Endoplasmic Reticulum Membrane <=> Mitochondrial membrane
PE(18:0/20:5(5Z,8Z,11Z,14Z,17Z)): Mitochondrial Inner Membrane => Mitochondrial membrane
PE(18:0/20:5(5Z,8Z,11Z,14Z,17Z)): Endoplasmic Reticulum Membrane => Mitochondrial membrane
PC(18:0/20:5(5Z,8Z,11Z,14Z,17Z)): Endoplasmic Reticulum Membrane <=> Mitochondrial membrane
PE(18:0/22:0): Mitochondrial Inner Membrane => Mitochondrial membrane
PE(18:0/22:0): Endoplasmic Reticulum Membrane => Mitochondrial membrane
PC(18:0/22:0): Endoplasmic Reticulum Membrane <=> Mitochondrial membrane
PE(18:0/22:1(13Z)): Mitochondrial Inner Membrane => Mitochondrial membrane
PE(18:0/22:1(13Z)): Endoplasmic Reticulum Membrane => Mitochondrial membrane
PC(18:0/22:1(13Z)): Endoplasmic Reticulum Membrane <=> Mitochondrial membrane
PE(18:0/22:2(13Z,16Z)): Mitochondrial Inner Membrane => Mitochondrial membrane
PE(18:0/22:2(13Z,16Z)): Endoplasmic Reticulum Membrane => Mitochondrial membrane
PC(18:0/22:2(13Z,16Z)): Endoplasmic Reticulum Membrane <=> Mitochondrial membrane
PE(18:0/22:4(7Z,10Z,13Z,16Z)): Mitochondrial Inner Membrane => Mitochondrial membrane
PE(18:0/22:4(7Z,10Z,13Z,16Z)): Endoplasmic Reticulum Membrane => Mitochondrial membrane
PC(18:0/22:4(7Z,10Z,13Z,16Z)): Endoplasmic Reticulum Membrane <=> Mitochondrial membrane
PE(18:0/22:5(4Z,7Z,10Z,13Z,16Z)): Mitochondrial Inner Membrane => Mitochondrial membrane
PE(18:0/22:5(4Z,7Z,10Z,13Z,16Z)): Endoplasmic Reticulum Membrane => Mitochondrial membrane
PC(18:0/22:5(4Z,7Z,10Z,13Z,16Z)): Endoplasmic Reticulum Membrane <=> Mitochondrial membrane
PE(18:0/22:5(7Z,10Z,13Z,16Z,19Z)): Mitochondrial Inner Membrane => Mitochondrial membrane
PE(18:0/22:5(7Z,10Z,13Z,16Z,19Z)): Endoplasmic Reticulum Membrane => Mitochondrial membrane
PC(18:0/22:5(7Z,10Z,13Z,16Z,19Z)): Endoplasmic Reticulum Membrane <=> Mitochondrial membrane
PE(18:0/22:6(4Z,7Z,10Z,13Z,16Z,19Z)): Mitochondrial Inner Membrane => Mitochondrial membrane
PE(18:0/22:6(4Z,7Z,10Z,13Z,16Z,19Z)): Endoplasmic Reticulum Membrane => Mitochondrial membrane
PC(18:0/22:6(4Z,7Z,10Z,13Z,16Z,19Z)): Endoplasmic Reticulum Membrane <=> Mitochondrial membrane
PE(18:0/24:0): Mitochondrial Inner Membrane => Mitochondrial membrane
PE(18:0/24:0): Endoplasmic Reticulum Membrane => Mitochondrial membrane
PC(18:0/24:0): Endoplasmic Reticulum Membrane <=> Mitochondrial membrane
PE(18:0/24:1(15Z)): Mitochondrial Inner Membrane => Mitochondrial membrane
PE(18:0/24:1(15Z)): Endoplasmic Reticulum Membrane => Mitochondrial membrane
PC(18:0/24:1(15Z)): Endoplasmic Reticulum Membrane <=> Mitochondrial membrane
PE(18:1(11Z)/18:1(11Z)): Mitochondrial Inner Membrane => Mitochondrial membrane
PE(18:1(11Z)/18:1(11Z)): Endoplasmic Reticulum Membrane => Mitochondrial membrane
PC(18:1(11Z)/18:1(11Z)): Endoplasmic Reticulum Membrane <=> Mitochondrial membrane
PE(18:1(11Z)/18:1(9Z)): Mitochondrial Inner Membrane => Mitochondrial membrane
PE(18:1(11Z)/18:1(9Z)): Endoplasmic Reticulum Membrane => Mitochondrial membrane
PC(18:1(11Z)/18:1(9Z)): Endoplasmic Reticulum Membrane <=> Mitochondrial membrane
PE(18:1(11Z)/18:2(9Z,12Z)): Mitochondrial Inner Membrane => Mitochondrial membrane
PE(18:1(11Z)/18:2(9Z,12Z)): Endoplasmic Reticulum Membrane => Mitochondrial membrane
PC(18:1(11Z)/18:2(9Z,12Z)): Endoplasmic Reticulum Membrane <=> Mitochondrial membrane
PE(18:1(11Z)/18:3(6Z,9Z,12Z)): Mitochondrial Inner Membrane => Mitochondrial membrane
PE(18:1(11Z)/18:3(6Z,9Z,12Z)): Endoplasmic Reticulum Membrane => Mitochondrial membrane
PC(18:1(11Z)/18:3(6Z,9Z,12Z)): Endoplasmic Reticulum Membrane <=> Mitochondrial membrane
PE(18:1(11Z)/18:3(9Z,12Z,15Z)): Mitochondrial Inner Membrane => Mitochondrial membrane
PE(18:1(11Z)/18:3(9Z,12Z,15Z)): Endoplasmic Reticulum Membrane => Mitochondrial membrane
PC(18:1(11Z)/18:3(9Z,12Z,15Z)): Endoplasmic Reticulum Membrane <=> Mitochondrial membrane
PE(18:1(11Z)/18:4(6Z,9Z,12Z,15Z)): Mitochondrial Inner Membrane => Mitochondrial membrane
PE(18:1(11Z)/18:4(6Z,9Z,12Z,15Z)): Endoplasmic Reticulum Membrane => Mitochondrial membrane
PC(18:1(11Z)/18:4(6Z,9Z,12Z,15Z)): Endoplasmic Reticulum Membrane <=> Mitochondrial membrane
PE(18:1(11Z)/20:0): Mitochondrial Inner Membrane => Mitochondrial membrane
PE(18:1(11Z)/20:0): Endoplasmic Reticulum Membrane => Mitochondrial membrane
PC(18:1(11Z)/20:0): Endoplasmic Reticulum Membrane <=> Mitochondrial membrane
PE(18:1(11Z)/20:1(11Z)): Mitochondrial Inner Membrane => Mitochondrial membrane
PE(18:1(11Z)/20:1(11Z)): Endoplasmic Reticulum Membrane => Mitochondrial membrane
PC(18:1(11Z)/20:1(11Z)): Endoplasmic Reticulum Membrane <=> Mitochondrial membrane
PE(18:1(11Z)/20:2(11Z,14Z)): Mitochondrial Inner Membrane => Mitochondrial membrane
PE(18:1(11Z)/20:2(11Z,14Z)): Endoplasmic Reticulum Membrane => Mitochondrial membrane
PC(18:1(11Z)/20:2(11Z,14Z)): Endoplasmic Reticulum Membrane <=> Mitochondrial membrane
PE(18:1(11Z)/20:3(5Z,8Z,11Z)): Mitochondrial Inner Membrane => Mitochondrial membrane
PE(18:1(11Z)/20:3(5Z,8Z,11Z)): Endoplasmic Reticulum Membrane => Mitochondrial membrane
PC(18:1(11Z)/20:3(5Z,8Z,11Z)): Endoplasmic Reticulum Membrane <=> Mitochondrial membrane
PE(18:1(11Z)/20:3(8Z,11Z,14Z)): Mitochondrial Inner Membrane => Mitochondrial membrane
PE(18:1(11Z)/20:3(8Z,11Z,14Z)): Endoplasmic Reticulum Membrane => Mitochondrial membrane
PC(18:1(11Z)/20:3(8Z,11Z,14Z)): Endoplasmic Reticulum Membrane <=> Mitochondrial membrane
PE(18:1(11Z)/20:4(5Z,8Z,11Z,14Z)): Mitochondrial Inner Membrane => Mitochondrial membrane
PE(18:1(11Z)/20:4(5Z,8Z,11Z,14Z)): Endoplasmic Reticulum Membrane => Mitochondrial membrane
PC(18:1(11Z)/20:4(5Z,8Z,11Z,14Z)): Endoplasmic Reticulum Membrane <=> Mitochondrial membrane
PE(18:1(11Z)/20:4(8Z,11Z,14Z,17Z)): Mitochondrial Inner Membrane => Mitochondrial membrane
PE(18:1(11Z)/20:4(8Z,11Z,14Z,17Z)): Endoplasmic Reticulum Membrane => Mitochondrial membrane
PC(18:1(11Z)/20:4(8Z,11Z,14Z,17Z)): Endoplasmic Reticulum Membrane <=> Mitochondrial membrane
PE(18:1(11Z)/20:5(5Z,8Z,11Z,14Z,17Z)): Mitochondrial Inner Membrane => Mitochondrial membrane
PE(18:1(11Z)/20:5(5Z,8Z,11Z,14Z,17Z)): Endoplasmic Reticulum Membrane => Mitochondrial membrane
PC(18:1(11Z)/20:5(5Z,8Z,11Z,14Z,17Z)): Endoplasmic Reticulum Membrane <=> Mitochondrial membrane
PE(18:1(11Z)/22:0): Mitochondrial Inner Membrane => Mitochondrial membrane
PE(18:1(11Z)/22:0): Endoplasmic Reticulum Membrane => Mitochondrial membrane
PC(18:1(11Z)/22:0): Endoplasmic Reticulum Membrane <=> Mitochondrial membrane
PE(18:1(11Z)/22:1(13Z)): Mitochondrial Inner Membrane => Mitochondrial membrane
PE(18:1(11Z)/22:1(13Z)): Endoplasmic Reticulum Membrane => Mitochondrial membrane
PC(18:1(11Z)/22:1(13Z)): Endoplasmic Reticulum Membrane <=> Mitochondrial membrane
PE(18:1(11Z)/22:2(13Z,16Z)): Mitochondrial Inner Membrane => Mitochondrial membrane